Negative feedback regulation of MAPK pathway

Organism: Homo sapiens
Source: Reactome R-HSA-5674499

MAPK pathway activation is limited by a number of negative feedback loops established by MAPK-dependent phosphorylations. Known substrates of activated MAPK proteins that lie upstream in the RAF/MAPK pathway include SOS, RAF1, BRAF, and MAP2K1 (Buday et al, 1995; Dong et al, 1996; Dougherty et al, 2005; Sturm et al, 2010; Fritsche-Guenther et al, 2011; Rushworth et al, 2006; Brummer et al, 2003; Ritt et al, 2010; Catalanotti et al, 2009)
Evidence (PubMed): 7478553, 14654779, 21613978, 19933846, 21177493, 16508002, 15664191, 19219045, 8626428

Part of: Negative regulation of MAPK pathway

Steps (the source gives no order):

1. Activated MAPK phosphorylates RAF1
Equation: p-S338,Y341,T491,S494,S621 RAF1 [plasma membrane] + 6 ATP [cytosol] → hyperphosphorylated RAF1 [plasma membrane] + 6 ADP [cytosol]
Catalysed by: p-T,Y MAPK monomers and dimers [cytosol], protein serine/threonine kinase activity (EC 2.7.11.-)
RAF1 is phosphorylated by activated MAPK at 6 serine residues (S29, S43, S289, S296, S301 and S642). MAPK-dependent hyperphosphorylation of RAF1 abrogates the ability of activated RAF1 to interact with RAS and is coincident with inactivation of RAF1. RAF1 proteins containing mutation of these phosphorylation sites persist at the plasma membrane, show sustained S338 phosphorylation and persistent activation relative to WT RAF1 protein. In wild type cells, PP2A and the prolyl-isomerase PIN1 contribute to the dephosphorylation of hyperphosphorylated RAF1, allowing subsequent cycles of activation to occur (Dougherty et al, 2005; reviewed in Roskoski, 2010)
Where:
  p-S338,Y341,T491,S494,S621 RAF1: with O-phospho-L-serine at 621, O4'-phospho-L-tyrosine at 341, O-phospho-L-serine at 338, O-phospho-L-threonine at 491, O-phospho-L-serine at 494
  hyperphosphorylated RAF1: with O-phospho-L-serine at 621, O4'-phospho-L-tyrosine at 341, O-phospho-L-serine at 338, O-phospho-L-threonine at 491, O-phospho-L-serine at 494, O-phospho-L-serine at 29, O-phospho-L-serine at 43, O-phospho-L-serine at 259, O-phospho-L-serine at 296, O-phospho-L-serine at 301, O-phospho-L-serine at 642
  p-T,Y MAPK monomers and dimers = any of p-ERK dimer, p-T,Y MAPKs
  p-ERK dimer = any of phospho-ERK-1 dimer, p-T185,Y187 MAPK1 dimer
  phospho-ERK-1 dimer = complex of 2 p-T202,Y204-MAPK3
  p-T202,Y204-MAPK3: with O-phospho-L-threonine at 202, O4'-phospho-L-tyrosine at 204
  p-T185,Y187 MAPK1 dimer = complex of 2 p-T185,Y187-MAPK1
  p-T185,Y187-MAPK1: with O-phospho-L-threonine at 185, O4'-phospho-L-tyrosine at 187
  p-T,Y MAPKs = any of p-T202,Y204-MAPK3, p-T185,Y187-MAPK1
Evidence (PubMed): 20674547, 15664191

2. Activated MAPKs phosphorylate BRAF
Equation: p-S446,T599,S602,S729 BRAF [plasma membrane] + 4 ATP [cytosol] → 4 ADP [cytosol] + hyperphosphorylated BRAF [plasma membrane]
Catalysed by: p-T,Y MAPK monomers and dimers [cytosol], protein serine/threonine kinase activity (EC 2.7.11.-)
BRAF is subject to MAPK-dependent phosphorylation that limits its activity. Phosphorylation of S151 inhibits binding of BRAF to activated RAS, while phosphorylation of T401, S750 and S753 abrogates heterodimerization with RAF1 (Ritt et al, 2010; Rushworth et al, 2006; Brummer et al, 2003).
Where:
  p-S446,T599,S602,S729 BRAF: with O-phospho-L-serine at 446, O-phospho-L-serine at 729, O-phospho-L-threonine at 599, O-phospho-L-serine at 602
  hyperphosphorylated BRAF: with O-phospho-L-serine at 446, O-phospho-L-serine at 729, O-phospho-L-threonine at 599, O-phospho-L-serine at 602, O-phospho-L-serine at 151, O-phospho-L-serine at 750, O-phospho-L-threonine at 753, O-phospho-L-threonine at 401
Evidence (PubMed): 14654779, 19933846, 16508002

3. Activated MAPKs phosphorylate MAP2K1
Equation: p-2S MAP2K1:p-2S MAPK2K2 heterodimer + ATP → ADP + p-2S,T MAP2K1:p-2S MAPK2K2 heterodimer
Compartment: cytosol
Catalysed by: p-T,Y MAPK monomers and dimers, protein serine/threonine kinase activity (EC 2.7.11.-)
Activated MAPK proteins negatively regulate MAP2K1:MAP2K2 heterodimers by phosphorylating MAP2K1 at T292, a residue that is not present in MAP2K2. Phosphorylation of this site in MAP2K1 promotes the dephosphorylation of the MAP2K phosphorylated activation loop (AL) by an unknown mechanism, establishing a negative feedback loop that limits MAPK signaling (Catalanotti et al, 2009; Brunet et al, 1994; Xu et al, 1999). Deletion of MAP2K1 or mutation of this site prolongs MAP2K2 AL phosphorylation and MAPK activation (Catalanotti et al, 2009).
Where:
  p-2S MAP2K1:p-2S MAPK2K2 heterodimer = complex of p-S218,S222-MAP2K1, p-S222,S226-MAP2K2
  p-S218,S222-MAP2K1: with O-phospho-L-serine at 218, O-phospho-L-serine at 222
  p-S222,S226-MAP2K2: with O-phospho-L-serine at 222, O-phospho-L-serine at 226
  p-2S,T MAP2K1:p-2S MAPK2K2 heterodimer = complex of p-S,218, S222,T292 MAP2K1, p-S222,S226-MAP2K2
  p-S,218, S222,T292 MAP2K1: with O-phospho-L-threonine at 292, O-phospho-L-serine at 218, O-phospho-L-serine at 222
Evidence (PubMed): 10567369, 8013650, 19219045

Participating genes (6): BRAF, MAP2K1, MAP2K2, MAPK1, MAPK3, RAF1